MNXR176123: RXN-11663.c

Reaction: 2-(glutathion-S-yl)-2-(1H-indol-3-yl)acetonitrile (MNXM11869) = (indol-3-yl)acetonitrile (MNXM1746) + glutathione (MNXM490899)
Not balanced or not checked.
Compounds:
- 2-(glutathion-S-yl)-2-(1H-indol-3-yl)acetonitrile (MNXM11869; chebi:64981), C20H22N5O6S, charge -1, SMILES N#CC(SC[C@H](NC(=O)CC[C@H]([NH3+])C(=O)[O-])C(=O)NCC(=O)[O-])C1=CNC2=C1C=CC=C2
- (indol-3-yl)acetonitrile (MNXM1746; chebi:17566), C10H8N2, charge 0, SMILES N#CCC1=CNC2=C1C=CC=C2
- glutathione (MNXM490899; chebi:57925), C10H16N3O6S, charge -1, SMILES [NH3+][C@@H](CCC(=O)N[C@@H](CS)C(=O)NCC(=O)[O-])C(=O)[O-]

The same reaction in each source database:
- ModelSEED rxn22033 (RXN-11663.c): GSH + 3-Indoleacetonitrile = 2 H+ + 2-amino-4-({1-[(carboxymethyl)carbamoyl]-2-{[cyano(1H-indol-3-yl)methyl]sulfanyl}ethyl}carbamoyl)butanoic acid
